Salsoline-1-carboxylate (Homo sapiens): relations recorded in Recon X
These relations were computed from reaction records, so a cited paper may support only one of the underlying steps.

Salsoline-1-carboxylate is produced from S-adenosyl-L-methionine [PMID 8891913, 10556560]; Salsolinol 1-carboxylate [PMID 8891913, 10556560].